HINT2: pathway-derived functional interactions
Reactome functional interaction network. Organism: Homo sapiens.

HINT2 is functionally linked, without direction, to [same complex, shared input] RHOD.